MNXR178067: Branched-chain acyl-CoA dehydrogenase

Reaction: (2S)-2-methylbutanoyl-CoA + Acceptor = a reduced two electron carrier + tiglyl-CoA
Not balanced or not checked.
Compounds:
- (2S)-2-methylbutanoyl-CoA (MNXM1364163; chebi:88166), C26H40N7O17P3S, charge -4, SMILES CC[C@H](C)C(=O)SCCNC(=O)CCNC(=O)[C@H](O)C(C)(C)COP(=O)([O-])OP(=O)([O-])OC[C@H]1O[C@@H](N2C=NC3=C2N=CN=C3N)[C@H](O)[C@@H]1OP(=O)([O-])[O-]
- Acceptor (MNXM8975; keggC:C00028)
- a reduced two electron carrier (MNXM36; metacycM:Donor-H2), H4*, charge 0, SMILES [H][*]([H])([H])[H]
- tiglyl-CoA (MNXM738797; seedM:cpd29594)
EC numbers: 1.3.99.12 (Transferred entry: 1.3.8.5)

The same reaction in each source database:
- ModelSEED rxn27499 (Branched-chain acyl-CoA dehydrogenase; 2-METHYLACYL-COA-DEHYDROGENASE-RXN.m; 2-methylacyl-CoA dehydrogenase): 2-Methylbutyryl-CoA + Acceptor = Donor-H2 + tiglyl-CoA
